Relations of Homo sapiens LINC01781 in Comparative Toxicogenomics Database, through Pathway Commons

LINC01781 is affected by aristolochic acid A [PMID 33212167]; benzo[a]pyrene [PMID 30157460]; benzo[e]pyrene [PMID 30157460]; methapyrilene [PMID 30157460]; sodium arsenite [PMID 29301061].